Pathway: lipopolysaccharide biosynthesis
Organism: Brucella suis biovar 1 (strain 1330)

Class: Bacterial outer membrane biogenesis

Member: 2-dehydro-3-deoxyphosphooctonate aldolase, gene kdsA (BR1133), UniProt Q8G0G2, EC 2.5.1.55
  D-arabinose 5-phosphate + phosphoenolpyruvate + H2O = 3-deoxy-alpha-D-manno-2-octulosonate-8-phosphate + phosphate [RHEA:14053]
  Location: Cytoplasm
  Evidence for the pathway: by sequence model
Member: 3-deoxy-manno-octulosonate cytidylyltransferase, gene kdsB (BR0038), UniProt Q8G3B2, EC 2.7.7.38
  3-deoxy-alpha-D-manno-oct-2-ulosonate + CTP = CMP-3-deoxy-beta-D-manno-octulosonate + diphosphate [RHEA:23448]
  Location: Cytoplasm
  Evidence for the pathway: by sequence model
